SufR regulon
Roseiflexus sp. RS-1, RegPrecise 3

Biological process: Iron-sulfur cluster biogenesis
Effector: Iron-sulfur cluster redox state
Regulator family: [Other]
Regulator locus tag: RoseRS_0707
Regulog: SufR - Chloroflexia
Regulator type: Transcription factor
Regulation mode: repressor
Size: 6 genes in 1 operons
Method: comparative genomics reconstruction; positions are relative to the first gene's start codon

Regulated operons:
Operon sufR-sufC-sufD-sufS-sufE2-sufB
  Site: TTTTTATTGACAATAGCCG at -61 (score 6.9)
  sufR (RoseRS_0707): Iron-sulfur cluster regulator SufR
  sufC (RoseRS_0708): Iron-sulfur cluster assembly ATPase protein SufC
  sufD (RoseRS_0709): Iron-sulfur cluster assembly protein SufD
  sufS (RoseRS_0710): Cysteine desulfurase (EC 2.8.1.7), SufS subfamily
  sufE2 (RoseRS_0711): Putative iron-sulfur cluster assembly scaffold protein for SUF system, SufE2
  sufB (RoseRS_0712): Iron-sulfur cluster assembly protein SufB
